Pyridoxine 5'-phosphate biosynthesis in Cupriavidus necator (strain ATCC 17699 / DSM 428 / KCTC 22496 / NCIMB 10442 / H16 / Stanier 337) (Ralstonia eutropha)

Class: Cofactor biosynthesis

Sub-pathway: pyridoxine 5'-phosphate from D-erythrose 4-phosphate
Step 5 of 5: Pyridoxine 5'-phosphate synthase, gene pdxJ (H16_A2552), UniProt Q0K8N6, EC 2.6.99.2
  3-amino-2-oxopropyl phosphate + 1-deoxy-D-xylulose 5-phosphate = pyridoxine 5'-phosphate + phosphate + 2 H2O + H(+) [RHEA:15265]
  Location: Cytoplasm
  Function: Catalyzes the complicated ring closure reaction between the two acyclic compounds 1-deoxy-D-xylulose-5-phosphate (DXP) and 3-amino-2-oxopropyl phosphate (1-amino-acetone-3-phosphate or AAP) to form pyridoxine 5'-phosphate (PNP) and inorganic phosphate.
  Evidence for the pathway: by sequence model
